Organism: Homo sapiens
Source: CellTypist, cell type

Members (9):
CSTA, FTH1, FTL, LYZ, MT-RNR2, PTPRC, S100A6, S100A8, SRGN

Category: Myelocytes